Usp2 (MGI:MGI:1858178)
Organism: Mus musculus
Type: Gene Ontology causal activity model

Annotated activities:
- Usp2 has identical protein binding [PMID 14686789]
Other statements:
- Usp2 (located in cell cortex) [PMID 14686789]
- Usp2 (located in cytoplasm) [PMID 14686789]
- Usp2 (located in cytoplasm) [PMID 24005904]
- Usp2 (located in nucleus) [PMID 24005904]
- Usp2 (located in perinuclear region of cytoplasm) [PMID 14686789]